Gpld1 (MGI:MGI:106604)
Organism: Mus musculus
Type: Gene Ontology causal activity model

Annotated activities:
- Gpld1 has GPI anchor phospholipase D activity [direct assay: PMID 9716655]
- Gpld1 acts causally upstream of or within obsolete GPI anchor release [direct assay: PMID 9716655]
- Gpld1 has protein binding; input Rabl2 [physical interaction: PMID 23055941]
Other statements:
- Gpld1 (located in extracellular matrix (part of skeleton)) [direct assay: PMID 15946906]